SynGO synapse annotation of Actn2
GO-CAM causal activity model. Organism: Rattus norvegicus.
Rationale: 28/6/2017 Pim - ACTN2 is localized in membrane and cytosolic synape preparations (Fig.2). - ACTN2 is localized to exc. synapses as shown by co-localization with Glur1 - ACTN2 is mainly located at PSD (membrane and cytoplasmic part) and on microfilaments (a.k.a actin) (Fig.6). - ACTN2 is colocalizing at the inner face of the PSD membrane with the NR1 subunit (Fig.7).. Experimental description: M&M and results section Immunoblots of rat brain membranes Male Sprague Dawley rats were used for EM Crude synaptosomal membrane fraction from rat cortex
Gene products: Actn2

Annotated activities:
1. activity of Actn2 [cell fractionation, electron microscopy, immunodetection assay, qualitative western immunoblotting: PMID 9454847]
   occurs in: postsynaptic density, intracellular component (part of glutamatergic synapse (part of hippocampal formation)) [PMID 9454847]